SBML model, repository ICB-DCM/solverstudy: fung1

Organism: Escherichia coli K-12

Compartments: Intracellular (size 1) GO:0005622

Species
- Acetyl-CoA: symbol AcCoA; initial 0; CHEBI:15351; KEGG C00024
- Acetyl phosphate: symbol AcP; initial 0; CHEBI:15350; KEGG C00227
- Acetyl-CoA synthase: symbol Acs; initial 0; UniProt P27550 acs
- protonated acetate: symbol HOAc; initial 0; CHEBI:30089; KEGG C00033
- acetate export: symbol HOAc_E; initial 0; fixed; CHEBI:30089; KEGG C00033
- lac repressor: symbol LacI; initial 0; GO:0017053
- Acetate: symbol OAc; initial 0; CHEBI:30089; KEGG C00033
- Phosphate acetyl transferase: symbol Pta; initial 0; UniProt P0A9M8 pta

Reactions
1. Acetyl-CoA synthase synthesis: (nothing) => Acetyl-CoA synthase
   modifier: Acetyl phosphate (raises the rate)
   rate = compartment * (alpha2 * (AcP / Kg2)^n / (1 + (AcP / Kg2)^n) + alpha0)
   GO:0006351, GO:0006412
2. LacI synthesis: (nothing) => lac repressor
   modifier: Acetyl phosphate (raises the rate)
   rate = compartment * (alpha1 * (AcP / Kg1)^n / (1 + (AcP / Kg1)^n) + alpha0)
   GO:0006351, GO:0006412
3. Phosphate acetyl transferase synthase: (nothing) => Phosphate acetyl transferase
   modifier: lac repressor (lowers the rate)
   rate = alpha3 / (1 + (LacI / Kg3)^n) + alpha0
   GO:0006351, GO:0006412
4. Acs degradation: Acetyl-CoA synthase => (nothing)
   rate = compartment * kd * Acs
   GO:0030163
5. LacI degradation: lac repressor => (nothing)
   rate = compartment * kd * LacI
   GO:0030163
6. Pta degradation: Phosphate acetyl transferase => (nothing)
   rate = compartment * kd * Pta
   GO:0030163
7. Acid-base equilibrium: Acetate <=> protonated acetate
   rate = compartment * C * (OAc * H - Keq * HOAc)
8. Acetate kinase: Acetyl phosphate <=> Acetate
   rate = compartment * (kAck_f * AcP - kAck_r * OAc)
   EC 2.7.2.1, GO:0008776
9. Acetyl-CoA synthase flux: Acetate => Acetyl-CoA
   modifier: Acetyl-CoA synthase (raises the rate)
   rate = compartment * k2 * Acs * OAc / (KM2 + OAc)
   EC 6.2.1.1, GO:0019427, KEGG R00235
10. Phosphate acetyl transferase flux: Acetyl-CoA => Acetyl phosphate
   modifier: Phosphate acetyl transferase (raises the rate)
   rate = compartment * k1 * Pta * AcCoA / (KM1 + AcCoA)
   EC 2.3.1.8, KEGG R00230
11. Flux to TCA cycle: Acetyl-CoA => (nothing)
   rate = compartment * kTCA * AcCoA
   GO:0006099
12. Glycolytic flux: (nothing) => Acetyl-CoA
   rate = compartment * S0
   GO:0006096
13. Intercellular transport of Acetate: protonated acetate <=> acetate export
   rate = compartment * k3 * (HOAc - HOAc_E)
   GO:0015123

Parameters
C = 100; H = 1e-07; KM1 = 0.06; KM2 = 0.1; Keq = 0.0005; Kg1 = 10; Kg2 = 10; Kg3 = 0.001; S0 = 0.5; alpha0 = 0; alpha1 = 0.1; alpha2 = 2
alpha3 = 2; k1 = 80; k2 = 0.8; k3 = 0.01; kAck_f = 1; kAck_r = 1; kTCA = 10; kd = 0.06; n = 2